# NUDT6
Organism: Homo sapiens
Identifier: P53370
Protein name: Nudix hydrolase 6

Regulation collected from pathway and interaction resources:
- Signalling regulators without a cited paper, each inhibits NUDT6: TGFB1 [Wang]
- FOXP3 (Forkhead box protein P3) regulates transcription of NUDT6 [HTRIdb; PMID 20554955]

Intercellular roles and location: intracellular